Organisms with evidence: Pseudomonas aeruginosa
Source: MetaCyc
The source copy stores no step order; order and directions below are inferred from shared metabolites.

Reactions in order:
1. protoheme + 3 oxygen + 3 reduced unknown electron carrier + 3 H+ => biliverdin-IX δ + Fe2+ + carbon monoxide + 3 oxidized unknown electron carrier + 3 H2O (EC 1.14.99.58)
   enzyme: heme oxygenase (biliverdine-IX-δ-producing) [Pseudomonas aeruginosa], encoded by pigA (O69002); cofactors: heme b
2. protoheme + 3 oxygen + 3 reduced unknown electron carrier + 2 H+ => biliverdin-IX β + Fe2+ + carbon monoxide + 3 oxidized unknown electron carrier + 3 H2O (EC 1.14.99.58)
   enzyme: heme oxygenase (biliverdine-IX-β-producing) [Pseudomonas aeruginosa], encoded by pigA (O69002); cofactors: heme b

Genes (1): pigA

Pathway name: heme degradation III

Identifier: PWY-7844
Pathway class: Heme Degradation
Expected taxonomic range: Bacteria
